# 5-hydroxytryptamine receptor 3
KEGG ortholog K04819
Symbol: HTR3

[Pathways]
Neuroactive ligand signaling (map04082)
Serotonergic synapse (map04726)
Taste transduction (map04742)

[Functional classification]
KEGG Orthology (KO) > Brite Hierarchies > Protein families: signaling and cellular processes > Ion channels
Ion channels > Ligand-gated channels > Serotonin (5-HT3)

[Genes in model organisms]
Homo sapiens (human): HTR3C, HTR3D, HTR3E, HTR3A, HTR3B
Mus musculus (house mouse): Htr3a, Htr3b
Rattus norvegicus (rat): Htr3b, Htr3a
Danio rerio (zebrafish): LOC100334841, LOC101884593, LOC101885757, LOC103909640, LOC103909641, htr3b, LOC141380242, LOC141380243, htr3a

[Cross-references]
GO: 0004993 0005232
TC: 1.A.9.2

[References]
Belelli D et al. Cloning and functional expression of a human 5-hydroxytryptamine type 3AS receptor subunit. Mol Pharmacol 48:1054-62 (1995) PMID:8848005
Davies PA et al. The 5-HT3B subunit is a major determinant of serotonin-receptor function. Nature 397:359-63 (1999) PMID:9950429
Niesler B et al. Cloning, physical mapping and expression analysis of the human 5-HT3 serotonin receptor-like genes HTR3C, HTR3D and HTR3E. Gene 310:101-11 (2003) doi:10.1016/S0378-1119(03)00503-1
Karnovsky AM et al. A cluster of novel serotonin receptor 3-like genes on human chromosome 3. Gene 319:137-48 (2003) doi:10.1016/S0378-1119(03)00803-5
